Reaction: S-adenosyl-L-homocysteine (MNXM1102167) + H(+) (MNXM1) + (-)-yatein (MNXM50741) = S-adenosyl-L-methionine (MNXM1363767) + (-)-5'-demethylyatein (MNXM162440)
Mass and charge balanced.
Compounds:
- S-adenosyl-L-homocysteine (MNXM1102167; chebi:57856), C14H20N6O5S, charge 0, SMILES NC1=NC=NC2=C1N=CN2[C@@H]1O[C@H](CSCC[C@H]([NH3+])C(=O)[O-])[C@@H](O)[C@H]1O
- H(+) (MNXM1; mnx:PROTON), H, charge 1, SMILES [H+]
- (-)-yatein (MNXM50741; chebi:4553), C22H24O7, charge 0, SMILES COC1=CC(C[C@H]2C(=O)OC[C@@H]2CC2=CC3=C(C=C2)OCO3)=CC(OC)=C1OC
- S-adenosyl-L-methionine (MNXM1363767; chebi:59789), C15H23N6O5S, charge 1, SMILES C[S+](CC[C@H]([NH3+])C(=O)[O-])C[C@H]1O[C@@H](N2C=NC3=C2N=CN=C3N)[C@H](O)[C@@H]1O
- (-)-5'-demethylyatein (MNXM162440; chebi:90894), C21H22O7, charge 0, SMILES COC1=CC(C[C@H]2C(=O)OC[C@@H]2CC2=CC=C3OCOC3=C2)=CC(O)=C1OC

The same reaction in each source database:
- KEGG: S-Adenosyl-L-methionine + (-)-5'-Demethylyatein <=> S-Adenosyl-L-homocysteine + Dihydroanhydropodorhizol
- MetaCyc: S-adenosyl-L-methionine + (-)-5'-demethylyatein => S-adenosyl-L-homocysteine + (-)-yatein + H+
- Rhea: (-)-5'-demethylyatein + S-adenosyl-L-methionine = (-)-yatein + S-adenosyl-L-homocysteine + H(+)
- ModelSEED: S-Adenosyl-L-methionine + (-)-5'-demethylyatein = S-Adenosyl-homocysteine + H+ + Dihydroanhydropodorhizol

Names: S-adenosyl-L-methionine:(-)-5'-demethylyatein 5'-O-methyltransferase; 5'-demethylyatein 5'-O-methyltransferase
EC numbers: 2.1.1.330 (5'-demethylyatein 5'-O-methyltransferase)
Source identifiers: KEGG R11545, MetaCyc RXN-17348, Rhea 49040, ModelSEED rxn42203
MetaNetX MNXR114838
